Text mining of the figure suggests these Homo sapiens genes: BLVRA, TLR4, IL10, SOCS3, CD14, ZFP36, TYK2, TIA1

Caption: Activation profile of the Interleukin 10 signaling pathway in the experimental NSCLC groups of RECIST responders (A) and non-responders (B) to PD(L)1 ICI immunotherapy. Color reflects the logarithm of the case-to-normal ratio (CNR) of the pathway nodes, color scale is given (green – upregulated, red – downregulated, white – intact). Arrows show molecular interactions within a pathway: green stands for activation, red for inhibition. PAL values were calculated for the averaged biosamples in the treatment responder and non-responder groups
Paper: Biomarkers of success of anti-PD-(L)1 immunotherapy for non-small cell lung cancer derived from RNA- and whole-exome sequencing: results of a prospective observational study on a cohort of 85 patients. Elena Poddubskaya, et al. Front Immunol. 2024;15(NA). PMC11669362, F8
Pathway figure: Activation profile of the Interleukin 10 signaling pathway in the experimental NSCLC groups of RECIST responders (A) and non-responders (B) to PD(L)1 ICI immunotherapy
